Candidate Homo sapiens genes, from OCR of the figure and alias matching: TLR4, TLR3, TRAF6, MYD88, SYK, IRAK1, PDK1, ATF2

Caption: Putative pathway of the inhibition of LPS-activated inflammatory signaling by compound 7.
Paper: 8-(Tosylamino)quinoline inhibits macrophage-mediated inflammation by suppressing NF-κB signaling. Yongwoo Jung, et al. Acta Pharmacol Sin. 2012 Aug;33(8):1037-1046. PMC4011321, F8
Pathway figure: Putative pathway of the inhibition of LPS-activated inflammatory signaling by compound 7
